Text mining of the figure suggests these Homo sapiens genes: GPX5, GSR, GPX1, GSTM1, GSTM5, GSS, GCLC, GCLM, NRF1

Caption: GSH metabolic pathway. The genes for which expression was studied in fibroblast cultures from skin biopsies are highlighted. Black indicates no difference between controls and patients, and red indicates lower expression in patients compared with controls. These genes code for the enzymes highlighted in yellow. Substrates and products are highlighted in purple. Genes not directly involved in GSH metabolism but included in the expression study: Nrf1, Nrf2, and Nrf3 = NF-E2–related transcription factors 1, 2, and 3, respectively; xCT and 4F2 = genes encoding proteins involved in cystine/glutamate exchange; and MRP1 = multidrug resistance protein 1. ADP = adenosine diphospate; GSSG = glutathione disulfide; RSH = reduced thiols; RS = disulfide; N-AC-CYS-X = N-acetyl-cysteine conjugate; Pi = inorganic phosphate.
Paper: Schizophrenia and Oxidative Stress: Glutamate Cysteine Ligase Modifier as a Susceptibility Gene. Mirjana Tosic, et al. Am J Hum Genet. 2006 Sep;79(3):586-592. PMC1559555, Figure  1
Pathway figure: GSH metabolic pathway
